hsa-miR-135a-3p
Homo sapiens, miRTarBase

Content: experimentally tested microRNA to target interactions; genes are those of the organism named

Repressed targets with strong evidence (7):
- EMX2 (empty spiracles homeobox 2): Luciferase reporter assay, qRT-PCR; PMID 33987360
- HMOX1 (heme oxygenase 1): Luciferase reporter assay, Western blotting, qRT-PCR; PMID 32762552
- HOXA10 (homeobox A10): Luciferase reporter assay, qRT-PCR (site guuuucuGGGGAAAAAGCCAUa); PMID 33987360
- KIFC1 (kinesin family member C1): Luciferase reporter assay, qRT-PCR, Western blot (site GUGUGUGUGUGUGUGUCCCUAUG, GUGUGUGUGUGUGUGAAGGACCG); PMID 27366092
- LINC00261 (long independently transcribed non-coding RNA 261): Luciferase reporter assay, qRT-PCR; PMID 33302562
- LINC00313 (long independently transcribed non-coding RNA 313): Luciferase reporter assay, qRT-PCR (site UCCUGGGC--CCAGAGAUCCCC); PMID 35980503
- STAT6 (signal transducer and activator of transcription 6): Luciferase reporter assay, qRT-PCR (site CCCAUCCAGCUCCAGGCCCUGUC); PMID 35980503

Weak evidence from HITS-CLIP, PMID 23313552 (5):
BRI3BP, NLK, RHOBTB3, SLC30A5, ZNF791

Weak evidence from HITS-CLIP, PMID 23824327 (2):
COL27A1, SEPTIN7

Weak evidence from HITS-CLIP, PMID 27418678 (3):
FBXO17, B3GAT2, RPS6KA5

Weak evidence from PAR-CLIP, PMID 20371350 (2):
- INO80D (INO80 complex subunit D)
- ZNF138 (zinc finger protein 138)

Weak evidence from PAR-CLIP, PMID 21572407 (2):
- CA8 (carbonic anhydrase 8 (inactive))
- ISG20L2 (interferon stimulated exonuclease gene 20 like 2)

Weak evidence from PAR-CLIP, PMID 22012620 (3):
ETV6, QSER1, ZNF704

Weak evidence from PAR-CLIP, PMID 22100165 (1):
- RAP1A (RAP1A, member of RAS oncogene family)

Weak evidence from PAR-CLIP, PMID 22291592 (1):
RGS6

Weak evidence from PAR-CLIP, PMID 23446348 (3):
HOXD10 INCENP DDIT3

Weak evidence from PAR-CLIP, PMID 23592263 (8):
AKR7A2, ALDH9A1, AMOTL2, APEX1, BICRAL, ERGIC2, GABPB1, REL

Weak evidence from PAR-CLIP, PMID 24398324 (1):
ARL6IP1

Weak evidence from PAR-CLIP, PMID 26701625 (3):
- EREG (epiregulin)
- GTPBP2 (GTP binding protein 2)
- PTMS (parathymosin)

Weak evidence from PAR-CLIP, PMID 27292025 (1):
DCAF12
